Organism: Homo sapiens

## Subunits
Coronin-2A (CORO2A, UniProt Q92828)
G protein pathway suppressor 2 (GPS2, UniProt Q13227). Suppresses G-protein- and mitogen-activated protein kinase-mediated signal transduction.
Histone deacetylase 3 (HDAC3, UniProt O15379), EC 3.5.1.98. Responsible for the deacetylation of lysine residues on the N-terminal part of the core histones (H2A, H2B, H3 and H4). Histone deacetylation gives a tag for epigenetic repression and plays an important role in transcriptional regulation, cell cycle progression and developmental events. Histone deacetylases act via the formation of large multiprotein complexes. Probably participates in the regulation of transcription through its binding to the zinc-finger transcription factor YY1; increases YY1 repression activity. Required to repress transcription of the POU1F1 transcription factor
Nuclear receptor corepressor 1 (NCOR1, UniProt O75376). Mediates transcriptional repression by certain nuclear receptors. Part of a complex which promotes histone deacetylation and the formation of repressive chromatin structures which may impede the access of basal transcription factors. Participates in the transcriptional repressor activity produced by BCL6.
F-box-like/WD repeat-containing protein TBL1X (TBL1X, UniProt O60907). F-box-like protein involved in the recruitment of the ubiquitin/19S proteasome complex to nuclear receptor-regulated transcription units. Plays an essential role in transcription activation mediated by nuclear receptors. Probably acts as integral component of corepressor complexes that mediates the recruitment of the 19S proteasome complex, leading to the subsequent proteasomal degradation of transcription repressor complexes, thereby allowing cofactor exchange.
F-box-like/WD repeat-containing protein TBL1XR1 (TBL1XR1, UniProt Q9BZK7). F-box-like protein involved in the recruitment of the ubiquitin/19S proteasome complex to nuclear receptor-regulated transcription units. Plays an essential role in transcription activation mediated by nuclear receptors. Probably acts as integral component of the N-Cor corepressor complex that mediates the recruitment of the 19S proteasome complex, leading to the subsequent proteasomal degradation of N-Cor complex, thereby allowing cofactor exchange, and transcription activation.

Enzyme or complex: NCOR complex